A compound

Properties:
* Formula: C18H16O6
* Exact mass: 328.0947
* Mol weight: 328.316

Classification:
* Lipids > PK  Polyketides > PK12 Flavonoids > PK1211 Flavones and Flavonols

Name of this compound: 2-(4-Hydroxyphenyl)-5,6,7-trimethoxy-4H-1-benzopyran-4-one
KEGG compound C14986
Also called: 4'-Hydroxy-5,6,7-trimethoxyflavone

Cross-references:
* CAS: 6938-18-7
* PubChem: 17395984
* ChEBI: 79510
* NIKKAJI: J431.738F
